Organism: Bos taurus
Type: enzyme
EC: 1.1.1.184, 1.1.1.300
General function: Lipid transport and metabolism
Specific function: Reduces all-trans-retinal and 9-cis retinal. Can also catalyze the oxidation of all-trans-retinol with NADP as co-factor, but with much lower efficiency. Reduces alkyl phenyl ketones and alpha-dicarbonyl compounds with aromatic rings, such as pyrimidine-4-aldehyde, 3-benzoylpyridine, 4-benzoylpyridine, menadione and 4-hexanoylpyridine. Has no activity towards aliphatic aldehydes and ketones (By similarity).

Associated metabolites
NADP; NADPH; Myristic acid; NAD; Quercetin; Kaempferol

Protein: Dehydrogenase/reductase SDR family member 4 (gene DHRS4, UniProt Q8SPU8, BMDBP00116)